Organism: Homo sapiens

Regulation collected from pathway and interaction resources:
- E2F4 (Transcription factor E2F4) regulates transcription of [this gene product] [HTRIdb; PMID 17531812]
- FOSB+JUN complex induces transcription of [this gene product] [ExTRI, TFactS; PMID 10919358]
- FOSB+JUNB complex induces transcription of [this gene product] [ExTRI, TFactS; PMID 10919358]
- FOSB+JUND complex induces transcription of [this gene product] [ExTRI, TFactS; PMID 10919358]
- FOSL1+JUN complex induces transcription of [this gene product] [ExTRI, TFactS; PMID 10919358]
- FOSL1+JUNB complex induces transcription of [this gene product] [ExTRI, TFactS; PMID 10919358]
- FOSL1+JUND complex induces transcription of [this gene product] [ExTRI, TFactS; PMID 10919358]
- FOSL2+JUN complex induces transcription of [this gene product] [ExTRI, TFactS; PMID 10919358]
- FOSL2+JUNB complex induces transcription of [this gene product] [ExTRI, TFactS; PMID 10919358]
- FOSL2+JUND complex induces transcription of [this gene product] [ExTRI, TFactS; PMID 10919358]
- FOS+JUN complex induces transcription of [this gene product] [ExTRI, TFactS; PMID 10919358]
- FOS+JUNB complex induces transcription of [this gene product] [ExTRI, TFactS; PMID 10919358]
- FOS+JUND complex induces transcription of [this gene product] [ExTRI, TFactS; PMID 10919358]
- JUN complex induces transcription of [this gene product] [ExTRI, TFactS; PMID 10919358]
- JUNB complex induces transcription of [this gene product] [ExTRI, TFactS; PMID 10919358]
- JUNB+JUND complex induces transcription of [this gene product] [ExTRI, TFactS; PMID 10919358]
- JUND complex induces transcription of [this gene product] [ExTRI, TFactS; PMID 10919358]
- JUN+JUNB complex induces transcription of [this gene product] [ExTRI, TFactS; PMID 10919358]
- JUN+JUND complex induces transcription of [this gene product] [ExTRI, TFactS; PMID 10919358]
- Transcription factors without a cited paper, each induces transcription of [this gene product]: JUN [TFactS]
- hsa-miR-224-5p targets the mRNA of [this gene product] [miRTarBase; PMID 24785373]
- Binding partners, no direction known: ELANE [BioGRID, HINT, HPRD; PMID 6980881, 2437112]

Intercellular roles and location: ecm, ecm regulator, extracellular, intracellular, secreted

Target: SERPINF2
Identifier: P08697
Protein name: Alpha-2-antiplasmin